Equation: L-glutaminyl-[protein] + H2O = L-glutamyl-[protein] + NH4(+)
Participants:
- L-glutaminyl-[protein]: GENERIC:10207; reactive part L-glutamine residue (CHEBI:30011)
- H2O [water]: CHEBI:15377; formula H2O, charge 0; SMILES O
- L-glutamyl-[protein]: GENERIC:10208; reactive part L-glutamate residue (CHEBI:29973)
- NH4(+) [ammonium]: CHEBI:28938; formula H4N, charge 1; SMILES [NH4+]
Reaction SMILES (left to right): *N[C@@H](CCC(N)=O)C(*)=O.[H]O[H]>>*N[C@@H](CCC(=O)[O-])C(*)=O.[H][N+]([H])([H])[H]
Status: approved, chemically balanced.
General form of 1 reaction(s):
- N-terminal L-glutaminyl-[protein] + H2O = N-terminal L-glutamyl-[protein] + NH4(+) (RHEA:50680)

Enzymes curated in Swiss-Prot (407 proteins, 220 organisms):
- Burkholderia pseudomallei (strain K96243): cheB2 (Q63J47; by sequence model); cif (Q63KH5; physiological direction left-to-right; experimental; PMID:20688984); cheD (Q63PS1; by sequence model); cheB1 (Q63PS2; by sequence model)
- Cavia cutleri (Guinea pig): TGM2 (P08587; physiological direction left-to-right; experimental; PMID:16385579)
- Chryseobacterium proteolyticum: prgA (Q9AQQ8; physiological direction left-to-right; experimental; PMID:11231294)
- Escherichia coli: cif (P0DUW5; physiological direction left-to-right; experimental; PMID:23589306, PMID:20688984)
- Escherichia coli (strain K12): cheB (P07330; experimental; PMID:6300110, PMID:6304723)
- Halobacterium salinarum (strain ATCC 29341 / DSM 671 / R1): cheB (B0R4K0; experimental; PMID:18514223)
- Homo sapiens (Human): TGM2 (P21980; physiological direction left-to-right; experimental; PMID:20547769, PMID:9623982)
- Human herpesvirus 1 (strain 17) (HHV-1) (Human herpes simplex virus 1): UL37 (P10221; experimental; PMID:30092200)
- Photorhabdus asymbiotica subsp. asymbiotica (strain ATCC 43949 / 3105-77) (Xenorhabdus luminescens (strain 2)): PAU_02230 (C7BKP9; experimental; PMID:24141704)
- Yersinia pseudotuberculosis serotype O:3 (strain YPIII): cif (A0A0H3B1Q8; physiological direction left-to-right; experimental; PMID:22691497)
- Acidiphilium cryptum (strain JF-5): cheD (A5G222; by sequence model)
- Agrobacterium fabrum (strain C58 / ATCC 33970) (Agrobacterium tumefaciens (strain C58)): cheB (O85128; by sequence model); cheD (Q7D1A4; by sequence model)
- Albidiferax ferrireducens (strain ATCC BAA-621 / DSM 15236 / T118) (Rhodoferax ferrireducens): cheB2 (Q21ZZ9; by sequence model); cheD2 (Q220A0; by sequence model); cheB1 (Q221I1; by sequence model); cheD1 (Q221I2; by sequence model)
- Aliivibrio fischeri (strain ATCC 700601 / ES114) (Vibrio fischeri): cheB (Q5E3S1; by sequence model)
- Alkalilimnicola ehrlichii (strain ATCC BAA-1101 / DSM 17681 / MLHE-1): cheB (Q0A9Z5; by sequence model)
- Anaeromyxobacter dehalogenans (strain 2CP-C): cheB6 (Q2ILG8; by sequence model); cheD1 (Q2INJ4; by sequence model); cheB1 (Q2INJ8; by sequence model); cheB2 (Q2INL1; by sequence model); cheB3 (Q2IQ87; by sequence model); cheD2 (Q2IQR1; by sequence model); cheB4 (Q2IQR9; by sequence model); cheB5 (Q2IQS6; by sequence model)
- Archaeoglobus fulgidus (strain ATCC 49558 / DSM 4304 / JCM 9628 / NBRC 100126 / VC-16): cheB (O29221; by sequence model); cheD (O29224; by sequence model)
- Azospirillum brasilense: cheB (Q8VL08; by sequence model)
- Bacillus licheniformis (strain ATCC 14580 / DSM 13 / JCM 2505 / CCUG 7422 / NBRC 12200 / NCIMB 9375 / NCTC 10341 / NRRL NRS-1264 / Gibson 46): cheD (Q65JK2; by sequence model); cheB (Q65JK6; by sequence model)
- Bacillus subtilis (strain 168): cheD (P40404); cheB (Q05522; by sequence model)
- Bacillus velezensis (strain DSM 23117 / BGSC 10A6 / LMG 26770 / FZB42) (Bacillus amyloliquefaciens subsp. plantarum): cheD (A7Z4R7; by sequence model)
- Bdellovibrio bacteriovorus (strain ATCC 15356 / DSM 50701 / NCIMB 9529 / HD100): cheB (P62635; by sequence model); cheD (Q6MJE9; by sequence model)
- Bordetella avium (strain 197N): cheD (Q2KUI9; by sequence model); cheB1 (Q2KV65; by sequence model); cheB2 (Q2L1D1; by sequence model)
- Bordetella bronchiseptica (strain ATCC BAA-588 / NCTC 13252 / RB50) (Alcaligenes bronchisepticus): cheD (Q7WF29; by sequence model); cheB (Q7WJE7; by sequence model)
- Bordetella parapertussis (strain 12822 / ATCC BAA-587 / NCTC 13253): cheD (Q7W3Q2; by sequence model); cheB (Q7WAA4; by sequence model)
- Bordetella pertussis (strain Tohama I / ATCC BAA-589 / NCTC 13251): cheD (Q7VST8; by sequence model); cheB (Q7VZ94; by sequence model)
- Bordetella petrii (strain ATCC BAA-461 / DSM 12804 / CCUG 43448 / CIP 107267 / Se-1111R): cheD (A9I174; by sequence model)
- Borrelia garinii subsp. bavariensis (strain ATCC BAA-2496 / DSM 23469 / PBi) (Borreliella bavariensis): cheD (Q660R6; by sequence model)
- Borrelia turicatae (strain 91E135): cheD (A1R037; by sequence model)
- Borreliella afzelii (strain PKo) (Borrelia afzelii): cheD (Q0SMQ0; by sequence model)
- Borreliella burgdorferi (strain ATCC 35210 / DSM 4680 / CIP 102532 / B31) (Borrelia burgdorferi): cheD (O51551; by sequence model); cheB (Q45047; by sequence model)
- Borreliella burgdorferi (strain ZS7) (Borrelia burgdorferi): cheD (B7J2G8; by sequence model)
- Bos taurus (Bovine): TGM2 (P51176; physiological direction left-to-right; by similarity)
- Bradyrhizobium diazoefficiens (strain JCM 10833 / BCRC 13528 / IAM 13628 / NBRC 14792 / USDA 110): cheB3 (Q89SQ1; by sequence model); cheB2 (Q89T55; by sequence model)
- Burkholderia lata (strain ATCC 17760 / DSM 23089 / LMG 22485 / NCIMB 9086 / R18194 / 383): cheB2 (Q393F2; by sequence model); cheB1 (Q394I6; by sequence model); cheB3 (Q39KQ1; by sequence model); cheD (Q39KQ2; by sequence model)
- Burkholderia mallei (strain ATCC 23344): cheB2 (Q4V2X4; by sequence model); cheD (Q62G11; by sequence model); cheB1 (Q62G12; by sequence model)
- Burkholderia mallei (strain NCTC 10229): cheD (A2S6U9; by sequence model)
- Burkholderia mallei (strain NCTC 10247): cheD (A3MQV3; by sequence model)
- Burkholderia mallei (strain SAVP1): cheD (A1V905; by sequence model)
- Burkholderia orbicola (strain AU 1054): cheB3 (Q1BLQ3; by sequence model); cheB2 (Q1BMF9; by sequence model); cheD (Q1BRL1; by sequence model); cheB1 (Q1BRL2; by sequence model)
- Burkholderia orbicola (strain MC0-3): cheD (B1JTI2; by sequence model)
- Burkholderia pseudomallei (strain 1106a): cheD (A3P0N1; by sequence model)
- Burkholderia pseudomallei (strain 1710b): cheB2 (Q3JJY2; by sequence model); cheD (Q3JY64; by sequence model); cheB1 (Q3JY65; by sequence model)
- Burkholderia thailandensis (strain ATCC 700388 / DSM 13276 / CCUG 48851 / CIP 106301 / E264): cheD1 (Q2STS7; by sequence model); cheB1 (Q2STS8; by sequence model); cheB4 (Q2T7Z3; by sequence model); cheB3 (Q2T8Y5; by sequence model); cheB2 (Q2T8Y6; by sequence model); cheD2 (Q2T8Y7; by sequence model)
- Burkholderia vietnamiensis (strain G4 / LMG 22486) (Burkholderia cepacia (strain R1808)): cheD (A4JAD2; by sequence model)
- Caldanaerobacter subterraneus subsp. tengcongensis (strain DSM 15242 / JCM 11007 / NBRC 100824 / MB4) (Thermoanaerobacter tengcongensis): cheD (Q8RA16; by sequence model); cheB (Q8RAZ3; by sequence model)
- Carboxydothermus hydrogenoformans (strain ATCC BAA-161 / DSM 6008 / Z-2901): cheB2 (Q3ADA6; by sequence model); cheD (Q3ADC2; by sequence model); cheB1 (Q3ADG9; by sequence model)
- Caulobacter sp. (strain K31): cheD (B0T4C1; by sequence model)
- Caulobacter vibrioides (strain ATCC 19089 / CIP 103742 / CB 15) (Caulobacter crescentus): cheB1 (O87717; by sequence model); cheD (O87719; by sequence model); cheB2 (Q9AAK0; by sequence model)
- Caulobacter vibrioides (strain NA1000 / CB15N) (Caulobacter crescentus): cheD (B8GZ98; by sequence model)
- Cereibacter sphaeroides (Rhodobacter sphaeroides): cheB3 (O33558; by sequence model); cheB2 (Q8KLS5; by sequence model); cheD (Q9JN41; by sequence model)
- Cereibacter sphaeroides (strain ATCC 17023 / DSM 158 / JCM 6121 / CCUG 31486 / LMG 2827 / NBRC 12203 / NCIMB 8253 / ATH 2.4.1.) (Rhodobacter sphaeroides): cheB2 (Q3J1W3; by sequence model); cheD (Q3J3N4; by sequence model); cheB1 (Q3J653; by sequence model)
- Cereibacter sphaeroides (strain ATCC 17025 / ATH 2.4.3) (Rhodobacter sphaeroides): cheD (A4WTH0; by sequence model)
- Cereibacter sphaeroides (strain ATCC 17029 / ATH 2.4.9) (Rhodobacter sphaeroides): cheD (A3PIP7; by sequence model)
- Chlorobium luteolum (strain DSM 273 / BCRC 81028 / 2530) (Pelodictyon luteolum): cheD (Q3B327; by sequence model)
- Chromobacterium violaceum (strain ATCC 12472 / DSM 30191 / JCM 1249 / CCUG 213 / NBRC 12614 / NCIMB 9131 / NCTC 9757 / MK): cheB3 (Q7NSI8; by sequence model); cheD2 (Q7NSI9; by sequence model); cheB1 (Q7NV40; by sequence model); cheD1 (Q7NZB2; by sequence model); cheB2 (Q7NZB3; by sequence model)
- Chromohalobacter israelensis (strain ATCC BAA-138 / DSM 3043 / CIP 106854 / NCIMB 13768 / 1H11) (Chromohalobacter salexigens): cheB (Q1QVY7; by sequence model)
- Clostridium acetobutylicum (strain ATCC 824 / DSM 792 / JCM 1419 / IAM 19013 / LMG 5710 / NBRC 13948 / NRRL B-527 / VKM B-1787 / 2291 / W): cheD (Q97GZ2; by sequence model); cheB (Q97GZ3; by sequence model)
- Clostridium botulinum (strain 657 / Type Ba4): cheD (C3L220; by sequence model)
- Clostridium botulinum (strain ATCC 19397 / Type A): cheD (A7FX01; by sequence model)
- Clostridium botulinum (strain Alaska E43 / Type E3): cheD (B2V1Y4; by sequence model)
- Clostridium botulinum (strain Eklund 17B / Type B): cheD (B2TLQ3; by sequence model)
- Clostridium botulinum (strain Hall / ATCC 3502 / NCTC 13319 / Type A): cheD (A5I5I5; by sequence model)
- Clostridium botulinum (strain Kyoto / Type A2): cheD (C1FUE9; by sequence model)
- Clostridium botulinum (strain Langeland / NCTC 10281 / Type F): cheD (A7GGW9; by sequence model)
- Clostridium botulinum (strain Loch Maree / Type A3): cheD (B1KYG7; by sequence model)
- Clostridium botulinum (strain Okra / Type B1): cheD (B1IKG3; by sequence model)
- Clostridium kluyveri (strain ATCC 8527 / DSM 555 / NBRC 12016 / NCIMB 10680 / K1): cheD (A5MZ48; by sequence model)
- Clostridium novyi (strain NT): cheD (A0PZY2; by sequence model)
- Clostridium tetani (strain Massachusetts / E88): cheD (Q893S5; by sequence model)
- Colwellia psychrerythraea (strain 34H / ATCC BAA-681) (Vibrio psychroerythus): cheB (Q485K0; by sequence model)
- Cupriavidus metallidurans (strain ATCC 43123 / DSM 2839 / NBRC 102507 / CH34) (Ralstonia metallidurans): cheB2 (Q1LG90; by sequence model); cheB1 (Q1LH11; by sequence model); cheD (Q1LH12; by sequence model)
- Cupriavidus pinatubonensis (strain JMP 134 / LMG 1197) (Cupriavidus necator (strain JMP 134)): cheB2 (Q46PH7; by sequence model); cheD (Q46PH8; by sequence model); cheB1 (Q46V28; by sequence model)
- Dechloromonas aromatica (strain RCB): cheB2 (Q47GX7; by sequence model); cheD3 (Q47GX8; by sequence model); cheD2 (Q47GY0; by sequence model); cheB1 (Q47I43; by sequence model); cheD1 (Q47I44; by sequence model)
- Desulfitobacterium hafniense (strain DSM 10664 / DCB-2): cheD (B8FTP6; by sequence model)
- Desulfitobacterium hafniense (strain Y51): cheB (Q24T61; by sequence model); cheD (Q24T84; by sequence model)
- Desulforamulus reducens (strain ATCC BAA-1160 / DSM 100696 / MI-1) (Desulfotomaculum reducens): cheD (A4J742; by sequence model)
- Desulfotalea psychrophila (strain LSv54 / DSM 12343): cheB (Q6AJV3; by sequence model)
- Enterobacter cloacae: cheB (Q9FAD8; by sequence model)
- Escherichia coli (strain UTI89 / UPEC): cheB (Q1RAQ1; by sequence model)
- Escherichia coli O157:H7: cheB (Q8XCF9; by sequence model)
- Escherichia coli O6:H1 (strain CFT073 / ATCC 700928 / UPEC): cheB (Q8FGP5; by sequence model)
- Escherichia coli O6:K15:H31 (strain 536 / UPEC): cheB (Q0TGV0; by sequence model)
- Gallus gallus (Chicken): TGM2 (Q01841; physiological direction left-to-right; by similarity)
- Geobacillus kaustophilus (strain HTA426): cheD (Q5L0K6; by sequence model); cheB (Q5L0L0; by sequence model)
- Geobacillus thermodenitrificans (strain NG80-2): cheD (A4IMB9; by sequence model)
- Geobacter metallireducens (strain ATCC 53774 / DSM 7210 / GS-15): cheB5 (Q39QJ2; by sequence model); cheD2 (Q39QQ2; by sequence model); cheB4 (Q39S45; by sequence model); cheB3 (Q39SY1; by sequence model); cheB2 (Q39T95; by sequence model); cheD1 (Q39WQ8; by sequence model); cheB1 (Q39WQ9; by sequence model)
- Geobacter sulfurreducens (strain ATCC 51573 / DSM 12127 / PCA): cheB1 (P62638; by sequence model); cheB2 (P62639; by sequence model); cheB3 (P62640; by sequence model); cheD3 (Q747R4; by sequence model); cheD2 (Q74E20; by sequence model); cheD1 (Q74F83; by sequence model)
- Gluconobacter oxydans (strain 621H) (Gluconobacter suboxydans): cheB (Q5FQQ0; by sequence model)
- Hahella chejuensis (strain KCTC 2396): cheB4 (Q2SBX9; by sequence model); cheB3 (Q2SFK0; by sequence model); cheB2 (Q2SFY4; by sequence model); cheB1 (Q2SPQ1; by sequence model); cheD (Q2SPQ2; by sequence model)
- Halalkalibacterium halodurans (strain ATCC BAA-125 / DSM 18197 / FERM 7344 / JCM 9153 / C-125) (Bacillus halodurans): cheB (Q9KA55; by sequence model); cheD (Q9KA57; by sequence model)
- Haloarcula marismortui (strain ATCC 43049 / DSM 3752 / JCM 8966 / VKM B-1809) (Halobacterium marismortui): cheB (Q5V0B3; by sequence model); cheD (Q5V0C3; by sequence model)
- Halobacterium salinarum (strain ATCC 700922 / JCM 11081 / NRC-1) (Halobacterium halobium): cheB (P0DMI2; by sequence model)
- Halorhodospira halophila (strain DSM 244 / SL1) (Ectothiorhodospira halophila (strain DSM 244 / SL1)): cheD (A1WZ13; by sequence model)
- Herminiimonas arsenicoxydans: cheD (A4G4P0; by sequence model)
- Hydrogenovibrio crunogenus (strain DSM 25203 / XCL-2) (Thiomicrospira crunogena): cheD (Q31F68; by sequence model); cheB (Q31HL9; by sequence model)
- Idiomarina loihiensis (strain ATCC BAA-735 / DSM 15497 / L2-TR): cheB (Q5QZQ3; by sequence model)
- Jannaschia sp. (strain CCS1): cheD (Q28NF0; by sequence model)
- Janthinobacterium sp. (strain Marseille) (Minibacterium massiliensis): cheD (A6SZT5; by sequence model)
- Koribacter versatilis (strain Ellin345): cheB2 (Q1IQS9; by sequence model); cheB1 (Q1IRH0; by sequence model)
- Lachnoclostridium phytofermentans (strain ATCC 700394 / DSM 18823 / ISDg) (Clostridium phytofermentans): cheD (A9KND1; by sequence model)
- Laribacter hongkongensis (strain HLHK9): cheD (C1DCE3; by sequence model)
- Lawsonia intracellularis (strain PHE/MN1-00): cheB (Q1MP86; by sequence model)
- Leptospira interrogans serogroup Icterohaemorrhagiae serovar Lai (strain 56601): cheD2 (Q8EXT3; by sequence model); cheB3 (Q8F3H4; by sequence model); cheD1 (Q8F3H5; by sequence model); cheB2 (Q8F5D8; by similarity); cheB1 (Q8F6P9; by sequence model)
- Leptospira interrogans serogroup Icterohaemorrhagiae serovar copenhageni (strain Fiocruz L1-130): cheB1 (P62641; by sequence model); cheB2 (P62642; by similarity); cheB3 (P62643; by sequence model); cheD1 (Q72S65; by sequence model); cheD2 (Q75FT0; by sequence model)
- Maricaulis maris (strain MCS10) (Caulobacter maris): cheB (Q0ARY3; by sequence model)
- Maridesulfovibrio salexigens (strain ATCC 14822 / DSM 2638 / NCIMB 8403 / VKM B-1763) (Desulfovibrio salexigens): cheD (C6BSL0; by sequence model)
- Mesorhizobium japonicum (strain LMG 29417 / CECT 9101 / MAFF 303099) (Mesorhizobium loti (strain MAFF 303099)): cheB (Q98PD1; by sequence model)
- Methanococcoides burtonii (strain DSM 6242 / NBRC 107633 / OCM 468 / ACE-M): cheB (Q12YX1; by sequence model)
- Methanococcus maripaludis (strain C5 / ATCC BAA-1333): cheD (A4FXW1; by sequence model)
- Methanococcus maripaludis (strain C6 / ATCC BAA-1332): cheD (A9AB16; by sequence model)
- Methanococcus maripaludis (strain C7 / ATCC BAA-1331): cheD (A6VFL9; by sequence model)
- Methanococcus maripaludis (strain DSM 14266 / JCM 13030 / NBRC 101832 / S2 / LL): cheB (P62647; by sequence model); cheD (Q6LYR0; by sequence model)
- Methanococcus vannielii (strain ATCC 35089 / DSM 1224 / JCM 13029 / OCM 148 / SB): cheD (A6UNQ9; by sequence model)
- Methanosarcina acetivorans (strain ATCC 35395 / DSM 2834 / JCM 12185 / C2A): cheB1 (Q8TLG9; by sequence model); cheD2 (Q8TLH2; by sequence model); cheB2 (Q8TUQ0; by sequence model); cheD1 (Q8TUQ4; by sequence model)
- Methanosarcina barkeri (strain Fusaro / DSM 804): cheB (Q46DT6; by sequence model); cheD (Q46DT9; by sequence model)
- Methanosarcina mazei (strain ATCC BAA-159 / DSM 3647 / Goe1 / Go1 / JCM 11833 / OCM 88) (Methanosarcina frisia): cheB2 (Q8PX96; by sequence model); cheD2 (Q8PXA0; by sequence model); cheB1 (Q8Q009; by sequence model); cheD1 (Q8Q012; by sequence model)
- Methanospirillum hungatei JF-1 (strain ATCC 27890 / DSM 864 / NBRC 100397 / JF-1): cheD (Q2FMT0; by sequence model); cheB1 (Q2FMT2; by sequence model); cheB2 (Q2FQU2; by sequence model)
- Methylobacillus flagellatus (strain ATCC 51484 / DSM 6875 / VKM B-1610 / KT): cheD (Q1GZY9; by sequence model); cheB (Q1GZZ0; by sequence model)
- Moorella thermoacetica (strain ATCC 39073 / JCM 9320): cheD (Q2RKC1; by sequence model); cheB (Q2RKH8; by sequence model)
- Mus musculus (Mouse): Tgm2 (P21981; physiological direction left-to-right; by similarity)
- Myxococcus xanthus (strain DK1622): cheB5 (Q1CWZ9; by sequence model); cheB4 (Q1CX06; by sequence model); cheB3 (Q1CZL0; by sequence model); cheB2 (Q1D225; by sequence model); cheB1 (Q1D359; by sequence model)
- Natronomonas pharaonis (strain ATCC 35678 / DSM 2160 / CIP 103997 / JCM 8858 / NBRC 14720 / NCIMB 2260 / Gabara) (Halobacterium pharaonis): cheB (Q3IRR4; by sequence model); cheD (Q3IRU8; by sequence model)
- Nitratidesulfovibrio vulgaris (strain ATCC 29579 / DSM 644 / CCUG 34227 / NCIMB 8303 / VKM B-1760 / Hildenborough) (Desulfovibrio vulgaris): cheB1 (P62636; by sequence model); cheB2 (P62637; by sequence model); cheD (Q726Y4; by sequence model)
- Nitrobacter hamburgensis (strain DSM 10229 / NCIMB 13809 / X14): cheB (Q1QI44; by sequence model)
- Nitrobacter winogradskyi (strain ATCC 25391 / DSM 10237 / CIP 104748 / NCIMB 11846 / Nb-255): cheB (Q3SVA1; by sequence model)
- Nitrosomonas europaea (strain ATCC 19718 / CIP 103999 / KCTC 2705 / NBRC 14298): cheB (Q820K0; by sequence model); cheD (Q82TM5; by sequence model)
- Nitrosomonas eutropha (strain DSM 101675 / C91 / Nm57): cheD (Q0AGV5; by sequence model)
- Nitrosospira multiformis (strain ATCC 25196 / NCIMB 11849 / C 71): cheB (Q2YC79; by sequence model)
- Nocardioides sp. (strain ATCC BAA-499 / JS614): cheB (A1SMR4; by sequence model)
- Nostoc punctiforme (strain ATCC 29133 / PCC 73102): cheB (B2J4Q8; by sequence model)
- Oceanobacillus iheyensis (strain DSM 14371 / CIP 107618 / JCM 11309 / KCTC 3954 / HTE831): cheD (Q8EQV8; by sequence model); cheB (Q8EQW0; by sequence model)
- Oleidesulfovibrio alaskensis (strain ATCC BAA-1058 / DSM 17464 / G20) (Desulfovibrio alaskensis): cheD (Q30WE0; by sequence model); cheB2 (Q30ZJ5; by sequence model); cheB1 (Q311M8; by sequence model)
- Pagrus major (Red seabream) (Chrysophrys major): tgm2 (P52181; physiological direction left-to-right; by similarity)
- Paraburkholderia xenovorans (strain LB400): cheD (Q13SY1; by sequence model); cheB (Q13SY2; by sequence model)
- Paramagnetospirillum magneticum (strain ATCC 700264 / AMB-1) (Magnetospirillum magneticum): cheB3 (Q2W2W9; by sequence model); cheB2 (Q2W5V5; by sequence model); cheB1 (Q2WAJ8; by sequence model)
- Pectobacterium atrosepticum (strain SCRI 1043 / ATCC BAA-672) (Erwinia carotovora subsp. atroseptica): cheB (Q6D6I7; by sequence model)
- Photobacterium profundum (strain SS9): cheB2 (Q6LTM2; by sequence model); cheB1 (Q6LU34; by sequence model)
- Photorhabdus laumondii subsp. laumondii (strain DSM 15139 / CIP 105565 / TT01) (Photorhabdus luminescens subsp. laumondii): cif (Q7N439; physiological direction left-to-right; by similarity); cheB (Q7N5T1; by sequence model)
- Pseudoalteromonas atlantica (strain T6c / ATCC BAA-1087): cheB (Q15RF6; by sequence model)
- Pseudoalteromonas translucida (strain TAC 125): cheB (Q3IDZ3; by sequence model)
- Pseudomonas aeruginosa (strain ATCC 15692 / DSM 22644 / CIP 104116 / JCM 14847 / LMG 12228 / 1C / PRS 101 / PAO1): cheB1 (O87125; by sequence model); cheB3 (Q9HXT8; by sequence model); cheB2 (Q9I6V9; by sequence model)
- Pseudomonas fluorescens (strain ATCC BAA-477 / NRRL B-23932 / Pf-5): cheB2 (Q4KG36; by sequence model); cheB1 (Q4KHL8; by sequence model)
- Pseudomonas fluorescens (strain Pf0-1): cheB2 (Q3KFZ6; by sequence model); cheB1 (Q3KHF6; by sequence model)
- Pseudomonas fluorescens (strain SBW25): cheD (C3K1P8; by sequence model)
- Pseudomonas putida (Arthrobacter siderocapsulatus): cheB (O52262; by sequence model)
- Pseudomonas putida (strain ATCC 47054 / DSM 6125 / CFBP 8728 / NCIMB 11950 / KT2440): cheB1 (Q88EW5; by sequence model); cheB3 (Q88MS5; by sequence model)
- Pseudomonas savastanoi pv. phaseolicola (strain 1448A / Race 6) (Pseudomonas syringae pv. phaseolicola (strain 1448A / Race 6)): cheB3 (Q48F23; by sequence model); cheB2 (Q48GG6; by sequence model); cheD (Q48ND8; by sequence model); cheB1 (Q48ND9; by sequence model)
- Pseudomonas syringae pv. syringae (strain B728a): cheB3 (Q4ZQV7; by sequence model); cheB2 (Q4ZWW3; by sequence model); cheD (Q4ZYD2; by sequence model); cheB1 (Q4ZYD3; by sequence model)
- Pseudomonas syringae pv. tomato (strain ATCC BAA-871 / DC3000): cheB1 (Q884V3; by sequence model); cheB3 (Q886S8; by sequence model); cheD (Q888V7; by sequence model); cheB2 (Q888V8; by sequence model)
- Pyrococcus abyssi (strain GE5 / Orsay): cheB (Q9UYF3; by sequence model); cheD (Q9UYF7; by sequence model)
- Pyrococcus horikoshii (strain ATCC 700860 / DSM 12428 / JCM 9974 / NBRC 100139 / OT-3): cheB (O58192; by sequence model); cheD (O58226; by sequence model)
- Ralstonia nicotianae (strain ATCC BAA-1114 / GMI1000) (Ralstonia solanacearum): cheD (Q8XQ82; by sequence model); cheB (Q8XQ83; by sequence model)
- Ralstonia pickettii (strain 12J): cheD (B2UHV5; by sequence model)
- Rattus norvegicus (Rat): Tgm2 (Q9WVJ6; physiological direction left-to-right; by similarity)
- Rhizobium etli (strain ATCC 51251 / DSM 11541 / JCM 21823 / NBRC 15573 / CFN 42): cheD (Q2KCH6; by sequence model); cheB (Q2KCH8; by sequence model)
- Rhizobium etli (strain CIAT 652): cheD (B3PPK3; by sequence model)
- Rhizobium johnstonii (strain DSM 114642 / LMG 32736 / 3841) (Rhizobium leguminosarum bv. viciae): cheB2 (Q1MC14; by sequence model); cheD (Q1MLG6; by sequence model); cheB1 (Q1MLG8; by sequence model)
- Rhizobium leguminosarum bv. trifolii (strain WSM2304): cheD (B5ZQC1; by sequence model)
- Rhizobium meliloti (strain 1021) (Ensifer meliloti) (Sinorhizobium meliloti): cheB1 (Q52883; by sequence model); cheD (Q92S04; by sequence model); cheB3 (Q92YM4; by sequence model)
- Rhizobium rhizogenes (strain K84 / ATCC BAA-868) (Agrobacterium radiobacter): cheD (B9J950; by sequence model)
- Rhodopseudomonas palustris (strain ATCC BAA-98 / CGA009): cheB2 (P62644; by sequence model); cheB3 (P62645; by sequence model)
- Rhodopseudomonas palustris (strain BisA53): cheD (Q07SD5; by sequence model)
- Rhodopseudomonas palustris (strain BisB18): cheB3 (Q20XE6; by sequence model); cheB2 (Q20XK3; by sequence model); cheB1 (Q20YL8; by sequence model)
- Rhodopseudomonas palustris (strain BisB5): cheB (Q132U2; by sequence model)
- Rhodopseudomonas palustris (strain HaA2): cheB (Q2IT50; by sequence model)
- Rhodospirillum centenum (strain ATCC 51521 / SW): cheB (P72253; by sequence model)
- Rhodospirillum rubrum (strain ATCC 11170 / ATH 1.1.1 / DSM 467 / LMG 4362 / NCIMB 8255 / S1): cheB3 (Q2RRX2; by sequence model); cheD (Q2RUI7; by sequence model); cheB2 (Q2RUI8; by sequence model); cheB1 (Q2RX18; by sequence model)
- Roseobacter denitrificans (strain ATCC 33942 / OCh 114) (Erythrobacter sp. (strain OCh 114)) (Roseobacter denitrificans): cheB (Q167K9; by sequence model)
- Ruegeria sp. (strain TM1040) (Silicibacter sp.): cheD2 (Q1GM98; by sequence model); cheD1 (Q1GMD1; by sequence model)
- Saccharophagus degradans (strain 2-40 / ATCC 43961 / DSM 17024): cheD (Q21G19; by sequence model); cheB2 (Q21G20; by sequence model); cheB1 (Q21IQ9; by sequence model)
- Salinibacter ruber (strain DSM 13855 / M31): cheB (Q2RZD2; by sequence model)
- Salmonella choleraesuis (strain SC-B67): cheB (Q57N81; by sequence model)
- Salmonella paratyphi A (strain ATCC 9150 / SARB42): cheB (Q5PMY3; by sequence model)
- Salmonella typhi: cheB (Q8Z5V2; by sequence model)
- Salmonella typhimurium (strain LT2 / SGSC1412 / ATCC 700720): cheB (P04042; by similarity)
- Shewanella denitrificans (strain OS217 / ATCC BAA-1090 / DSM 15013): cheB2 (Q12IZ9; by sequence model); cheB1 (Q12PJ3; by sequence model)
- Shewanella frigidimarina (strain NCIMB 400): cheB (Q085K9; by sequence model)
- Shewanella oneidensis (strain ATCC 700550 / JCM 31522 / CIP 106686 / LMG 19005 / NCIMB 14063 / MR-1): cheB1 (Q8ECD7; by sequence model); cheB3 (Q8EEQ0; by sequence model); cheD2 (Q8EEQ1; by sequence model); cheB2 (Q8EF61; by sequence model); cheD1 (Q8EF62; by sequence model)
- Shewanella sp. (strain MR-4): cheB2 (Q0HIF6; by sequence model); cheB1 (Q0HKN5; by sequence model)
- Shewanella sp. (strain MR-7): cheB2 (Q0HVI0; by sequence model); cheB1 (Q0HWY6; by sequence model)
- Shigella boydii serotype 4 (strain Sb227): cheB (Q322K2; by sequence model)
- Shigella flexneri: cheB (Q83R52; by sequence model)
- Shigella sonnei (strain Ss046): cheB (Q3Z2R1; by sequence model)
- Shouchella clausii (strain KSM-K16) (Alkalihalobacillus clausii): cheD (Q5WFS5; by sequence model)
- Sinorhizobium fredii (strain NBRC 101917 / NGR234): cheD (C3MG06; by sequence model)
- Sinorhizobium medicae (strain WSM419) (Ensifer medicae): cheD (A6U619; by sequence model)
- Solibacter usitatus (strain Ellin6076): cheD (Q01VJ5; by sequence model)
- Stenotrophomonas maltophilia (strain K279a): cheD (B2FQA1; by sequence model)
- Stenotrophomonas maltophilia (strain R551-3): cheD (B4SHX1; by sequence model)
- Sulfurimonas denitrificans (strain ATCC 33889 / DSM 1251) (Thiomicrospira denitrificans (strain ATCC 33889 / DSM 1251)): cheB (Q30RX5; by sequence model); cheD (Q30RX6; by sequence model)
- Symbiobacterium thermophilum (strain DSM 24528 / JCM 14929 / IAM 14863 / T): cheB (Q67P67; by sequence model); cheD (Q67P69; by sequence model)
- Syntrophomonas wolfei subsp. wolfei (strain DSM 2245B / Goettingen): cheB3 (Q0AWZ8; by sequence model); cheB2 (Q0AXB7; by sequence model); cheD (Q0AYK9; by sequence model); cheB1 (Q0AYL3; by sequence model)
- Syntrophotalea carbinolica (strain DSM 2380 / NBRC 103641 / GraBd1) (Pelobacter carbinolicus): cheD (Q3A5A7; by sequence model); cheB (Q3A5A8; by sequence model)
- Syntrophus aciditrophicus (strain SB): cheB1 (Q2LR65; by sequence model); cheD1 (Q2LSK9; by sequence model); cheB2 (Q2LSL3; by sequence model); cheD2 (Q2LSL4; by sequence model)
- Thermococcus kodakarensis (strain ATCC BAA-918 / JCM 12380 / KOD1) (Pyrococcus kodakaraensis (strain KOD1)): cheD (Q5JF89; by sequence model); cheB (Q5JF95; by sequence model)
- Thermotoga maritima (strain ATCC 43589 / DSM 3109 / JCM 10099 / NBRC 100826 / MSB8): cheB (Q9WYN9; by sequence model); cheD (Q9X005)
- Thiobacillus denitrificans (strain ATCC 25259 / T1): cheD (Q3SIF9; by sequence model); cheB (Q3SIG0; by sequence model)
- Treponema denticola (strain ATCC 35405 / DSM 14222 / CIP 103919 / JCM 8153 / KCTC 15104): cheB (P62646; by sequence model)
- Treponema pallidum (strain DSM 117211 / Nichols): cheB (O83639; by sequence model)
- Trichlorobacter lovleyi (strain ATCC BAA-1151 / DSM 17278 / SZ) (Geobacter lovleyi): cheD (B3E7P9; by sequence model)
- Trichodesmium erythraeum (strain IMS101): cheB (Q10WZ6; by sequence model)
- Vibrio cholerae serotype O1 (strain ATCC 39315 / El Tor Inaba N16961): cheD (Q9KKL4; by sequence model); cheB1 (Q9KQD8; by sequence model); cheB3 (Q9KS59; by sequence model)
- Vibrio cholerae serotype O1 (strain ATCC 39541 / Classical Ogawa 395 / O395): cheD (A5F1A0; by sequence model)
- Vibrio cholerae serotype O1 (strain M66-2): cheD (C3LX01; by sequence model)
- Vibrio parahaemolyticus serotype O3:K6 (strain RIMD 2210633): cheB (Q87MK5; by sequence model)
- Vibrio vulnificus (strain CMCP6): cheD (Q8D4X5; by sequence model); cheB2 (Q8D4X6; by sequence model); cheB1 (Q8DB67; by sequence model)
- Vibrio vulnificus (strain YJ016): cheD (Q7MBQ4; by sequence model); cheB2 (Q7MBQ5; by sequence model); cheB1 (Q7MIQ5; by sequence model)
- Xanthomonas campestris pv. campestris (strain 8004): cheB2 (Q4UU97; by sequence model); cheD (Q4UU98; by sequence model); cheB1 (Q4UWU6; by sequence model)
- Xanthomonas campestris pv. campestris (strain ATCC 33913 / DSM 3586 / NCPPB 528 / LMG 568 / P 25): cheB2 (Q8P7A6; by sequence model); cheD (Q8P9J6; by sequence model); cheB1 (Q8P9J7; by sequence model)
- Xanthomonas campestris pv. campestris (strain B100): cheD (B0RSS2; by sequence model)
- Xanthomonas citri pv. citri (strain 306): cheB2 (Q8PIM5; by sequence model); cheD (Q8PLB3; by sequence model); cheB1 (Q8PLB4; by sequence model)
- Xanthomonas euvesicatoria pv. vesicatoria (strain 85-10) (Xanthomonas campestris pv. vesicatoria): cheB2 (Q3BR57; by sequence model); cheD (Q3BUA1; by sequence model); cheB1 (Q3BUA2; by sequence model)
- Xanthomonas oryzae pv. oryzae (strain KACC10331 / KXO85): cheB2 (Q5GYV8; by sequence model); cheD (Q5GYV9; by sequence model); cheB1 (Q5H2V2; by sequence model)
- Xanthomonas oryzae pv. oryzae (strain MAFF 311018): cheB2 (Q2P1V8; by sequence model); cheD (Q2P1V9; by sequence model); cheB1 (Q2P5Q6; by sequence model)
- Yersinia pestis: cheB (Q8ZFM0; by sequence model)
- Yersinia pestis bv. Antiqua (strain Antiqua): cheB (Q1C6W3; by sequence model)
- Yersinia pestis bv. Antiqua (strain Nepal516): cheB (Q1CI99; by sequence model)
- Yersinia pseudotuberculosis serotype I (strain IP32953): cheB (Q669T5; by sequence model)
- Zymomonas mobilis subsp. mobilis (strain ATCC 31821 / ZM4 / CP4): cheD (Q5NRF0; by sequence model)

Literature: PMID:30092200, PMID:4928623

Enzyme classification: EC 3.5.1.44, protein-glutamine glutaminase
Gene Ontology function: GO:0050568 protein-glutamine glutaminase activity
Cross-references: EcoCyc CHEBDEAMID-RXN; MetaCyc CHEBDEAMID-RXN; KEGG R02622
Rhea entry RHEA:16441.
